Retinol metabolism: steps and enzymes across species

Class: [Isoform 2]: Cofactor metabolism. Curated in 1 organisms.

Members:
- Cytochrome P450 27C1 (EC 1.14.19.53), 1 protein: all-trans-retinol + 2 reduced [adrenodoxin] + O2 + 2 H(+) = all-trans-3,4-didehydroretinol + 2 oxidized [adrenodoxin] + 2 H2O; all-trans-retinol + 2 reduced [adrenodoxin] + O2 + 2 H(+) = all-trans-4-hydroxyretinol + 2 oxidized [adrenodoxin] + H2O; all-trans-retinol + 2 reduced [adrenodoxin] + O2 + 2 H(+) = all-trans-3-hydroxyretinol + 2 oxidized [adrenodoxin] + H2O
